Hh-Wg-Egfr-one-level-reduced (GINsim logical model, repository ozlembahar/devo-logic)


Species
- Hh: symbol Hh_ex; levels 0-1; fixed
- Wg_ex: levels 0-1; fixed
- Spitz: symbol Spi; levels 0-1; fixed. The primary DER activating ligand is SPI (Spitz). SPI is responsible for DER activation in most tissues.  SPI is produced as an inactive membrane precursor and is ubiquitously expressed. The active secreted form of Spitz is produced by tightly regulated cleavage of the membrane-bound precursor.Even when expressed at high levels, the precursor form is inactive. The spatial and temporal pattern of DER activation thus depends on the regulated processing of SPI. SPI precursor is normally retained in the endoplasmic reticulum, before trafficking from the endoplasmic reticulum to the Golgi compartme
- Aos: levels 0-1; fixed
- Patched: symbol Ptc; levels 0-1. In the embryo, the distribution of Hh is regulated by the receptor Patched (Ptc).  In the absence of Hh binding, Ptc suppresses the function of Smoothened (Smo) (Taipale et al., 2002).  ﻿Although Ptc represses gsb expression in row 4 cells, this regulatory interaction is absent in row 5 cells and both genes are expressed.  ﻿Although Ptc represses gsbexpression in row 4 cells, this regulatory interaction is absent in row 5 cells and both genes are expressed (Fig. 4). The ability of cells in row 5 to express gsb, in spite of the presence of Ptc, enables these cells to assume row 5 rather than ro
- Smo: levels 0-1
- Pka: levels 0-1
- Ci: symbol Ci_act; levels 0-1. Cubitus interruptus (Ci) is the downstream transcription factor of Hh signalling (Hosono et al., 2003).  Ci exists in an activatory and an inhbitory forms.  Th node Ci here represents the activatory form. Hh signalling prmotes promotes the development of VM and FB via Ci (Azpiazu et al., 1996 ; Reichmann et al.,1998).
- Wg: levels 0-1
- Ci: symbol Ci_rep; levels 0-1. Cubitus interruptus (Ci) is the downstream transcription factor of Hh signalling (Hosono et al., 2003).  Ci exists in an activatory and an inhbitory forms.  Th node Ci here represents the activatory form. Hh signalling prmotes promotes the development of VM and FB via Ci (Azpiazu et al., 1996 ; Reichmann et al.,1998).
- Fz: levels 0-1
- En: levels 0-1
- Hh: levels 0-1
- Epidermal growth factor receptor: symbol Egfr; levels 0-1. DER (Drosophila Epidermal growth factor Receptor homolog), has been shown to fulfill multiple roles during  development. In the embryo, it plays a role in the establishment of ventral ectodermal fates and differentiation of the midline glial cells (Raz and Shilo, 1991, 1992), Malpighian tubule development (Baumann and Skaer, 1993), germ-band retraction, and head development (Schejter and Shilo, 1989; Clifford and Schiipbach 1990).  During imaginal disc development, DER was shown to be essential for the proliferation of disc cells (Clifford and  Schfpbach, 1990), vein and bristle formation in t
- Rolled or MAPK, dpERK: symbol Rl; levels 0-1. Rolled (RL) is essential to the proper functioning of the RAS signalling pathway. After phosphorylation by  DSOR1 and translocation in the nucleus, RL phosphorylates PNT, enabling it to activate pathway target genes.   Cells with a loss of function in rolled, as expected, produce the same cell-death phenotype as seen in an EGF loss of function [43]
- Pointed: symbol Pnt; levels 0-1
- pGro: levels 0-1
- Gro: levels 0-1
- ind: levels 0-1
- vnd: levels 0-1. ﻿We find that in vnd embryos, intermediate column markers are ectopically expressed in the ventral column. Ind is detected in both ventral and intermediate column neuroectoderm (Fig. 3B; Table 1) and neuroblasts (Fig. 3E; Table 1), although because some ventral neuroblasts do not form in vnd embryos, the intermediate column neu- roblasts often shift to a more ventral position (Fig. 3E). The intermediate column marker Huckebein is also de- tected in both the ventral and intermediate columns of row 3 neuroectoderm (Fig. 3H; Table 1) and neuroblasts (13% in the ventral column; n = 311 hemisegment
- msh: levels 0-1. ﻿where the msh domain is patterned due to repression of dpp  ﻿Strong repression of ind in dorsal neuro- ectodermal cells near the epidermal source of Dpp relieves Ind-dependent repression ofmsh in adorsal-most stripe ofneuroectodermal cells. Con- sistent with these genetic findings, biochemical studies have identified SEs mediating BMP re- pression in cis-regulatory modules (CRMs) of the msh versus ind genes. Mad/Med/Shn complexes bind with higher affinity to an SE site in the ind CRM than to those in the msh CRM (37). This difference in binding affinities is relevant in vivo because replacing
- Neural_ID: levels 0-1. ﻿the interaction between ptc, gsb, wg, and en/inv genes appears to occur only during neuroblast identity specification and not during neuroblast formation.  ﻿This is indicated by studies showing that, although the loss of NB4-2 identity in ptc mutants (in 70% of the hemisegments) is rescued by a simultaneous elimination of gsb, the failure in the formation of NB4-2 (in the remaining 30% of the hemisegments) is not.(20

Logical rules
- Patched: level 1 if not Hh_ex and not En; otherwise 0
   inputs: En (inhibits), Hh (Hh_ex) (inhibits)
   PMID 12192414
- Smo: level 1 if not Ptc; otherwise 0
   inputs: Patched (inhibits)
- Pka: level 1 if not Smo; otherwise 0
   inputs: Smo (inhibits)
- Ci (Ci_act): level 1 if Smo; otherwise 0
   inputs: Smo (activates)
   PMID 8985186, PMID 9435291
- Wg: level 1 if Ci_act; otherwise 0
   inputs: Ci (Ci_act) (activates)
- Ci (Ci_rep): level 1 if Pka; otherwise 0
   inputs: Pka (activates)
   PMID 8985186, PMID 9435291
- Fz: level 1 if Wg_ex; otherwise 0
   inputs: Wg_ex (activates)
- En: level 1 if Ci_act or Fz; otherwise 0
   inputs: Ci (Ci_act) (activates), Fz (activates)
- Hh: level 1 if En and not Ci_rep; otherwise 0
   inputs: En (activates), Ci (Ci_rep) (inhibits)
- Epidermal growth factor receptor: level 1 if Spi and not Aos; otherwise 0
   inputs: Spitz (activates), Aos (inhibits)
   PMID 2515109, PMID 1820687, PMID 1576953, PMID 18369317
- Rolled or MAPK, dpERK: level 1 if Egfr; otherwise 0
   inputs: Epidermal growth factor receptor (activates)
   PMID 16600911
- Pointed: level 1 if Rl; otherwise 0
   inputs: Rolled or MAPK, dpERK (activates)
- pGro: level 1 if Rl or pGro; otherwise 0
   inputs: Rolled or MAPK, dpERK (activates), pGro (activates)
- Gro: level 1 if not pGro; otherwise 0
   inputs: pGro (inhibits)
- ind: level 1 if not vnd and not Gro and En; otherwise 0
   inputs: Gro (inhibits), En (activates), vnd (inhibits)
- vnd: level 1 if Pnt and not ind; otherwise 0
   inputs: ind (inhibits), Pointed (activates)
- msh: level 1 if not vnd and not ind; otherwise 0
   inputs: ind (inhibits), vnd (inhibits)
- Neural_ID: level 1 if msh or ind or vnd; otherwise 0
   inputs: ind (activates), msh (activates), vnd (activates)